Pathway figure: Schematic diagram of extracellular immune signaling in Drosophila and Tribolium
Paper: Lifestyle and Host Defense Mechanisms of the Dung Beetle, Euoniticellus intermedius: The Toll Signaling Pathway. Rodney Hull, et al. J Insect Sci. 2013;13:108. PMC4011371, F5
Possible Drosophila melanogaster genes, matched automatically to the figure's text: GNBP3, GNBP1, PGRP-SA, PGRP-SD, modSP, Msp, grass, spirit, SPE

Caption: Schematic diagram of extracellular immune signaling in Drosophila and Tribolium. Pathogens are recognized by pattern recognition patterns (PRRs) based on pathogen associated molecular patterns (PAMPs) present on the pathogen. PAMPS may be Lys-type or DAP-type peptidoglycans. The pathway can also be activated by endogenous factors produced in live organisms (danger signals or virulence factors). The Toll pathway is activated when Gram-positive bacteria are sensed by the peptidoglycan recognition proteins (PGRPSA). Fungal PAMPS are sensed by the glucan binding protein 3 (GNBP3). These PRRs are secreted proteins, and when they form complexes with appropriate PAMPS, they initiate the serine protease cascades in the hemolymph, culminating in the cleavage of pro-spaёtzle, converting it to active spaёtzle, the endogenous ligand of the Toll receptor. In Drosophila, a parallel protease cascade is activated by danger signals such as fungal and bacterial proteases and activates the Toll pathway via the trypsin-like serine protease known as Persephone and spaёtzle. Binding of spaёtzle to Toll causes a conformational change and subsequent recruitment of intracellular signaling molecules. Intracellular signal transduction is mediated by a phosphorylation cascade that culminates in the release of NF-kB-like transcription factors from a complex with cactus. These transcription factors activate expression of genes that encode for antimicrobial peptides and other effectors. High quality figures are available online.
